Regulon: ModE regulon
Organism: Escherichia coli str. K-12 substr. MG1655
Source: RegPrecise 3
Regulator type: Transcription factor
Regulation mode: repressor (activator)
Size: 27 genes in 5 operons
Method: comparative genomics reconstruction; positions are relative to the first gene's start codon
Biological process: Molybdopterin biosynthesis; Molybdenum homeostasis
Effector: Molybdate
Regulator family: ModE
Regulator locus tag: b0761
Regulog: ModE - Enterobacteriales

Regulated operons:
- yghW. Site: CGCTATATATGACAATATATAGCG at -37 (score 6.2). Genes: yghW (b2998): hypothetical protein.
- moaA-moaB-moaC-moaD-moaE. Site: CGCTATATACATGATTACATAGCG at -199 (score 6.8). Genes: moaA (b0781): Molybdenum cofactor biosynthesis protein MoaA; moaB (b0782): Molybdenum cofactor biosynthesis protein MoaB; moaC (b0783): Molybdenum cofactor biosynthesis protein MoaC; moaD (b0784): Molybdenum cofactor biosynthesis protein MoaD; moaE (b0785): Molybdenum cofactor biosynthesis protein MoaE.
- dmsA-dmsB-dmsC. Site: CGATGTATACAAGCCTATATAGCG at -97 (score 6.2). Genes: dmsA (b0894): Anaerobic dimethyl sulfoxide reductase chain A (EC 1.8.99.-); dmsB (b0895): Anaerobic dimethyl sulfoxide reductase chain B (EC 1.8.99.-); dmsC (b0896): Anaerobic dimethyl sulfoxide reductase chain C (EC 1.8.99.-).
- napF-napD-napA-napG-napH-napB-napC-ccmA-ccmB-ccmC-ccmD-ccmE-ccmF-ccmG-ccmH. Site: CGCTATATAAATATATTTATAACC at -221 (score 5.7). Genes: napF (b2208): ferredoxin-type protein, predicted role in electron transfer to periplasmic nitrate reductase (NapA); napD (b2207): NapD family protein; napA (b2206): nitrate reductase, periplasmic, large subunit; napG (b2205): quinol dehydrogenase periplasmic component; napH (b2204): quinol dehydrogenase membrane component; napB (b2203): cytochrome c-type protein; napC (b2202): nitrate reductase, cytochrome c-type, periplasmic; ccmA (b2201): ATP binding protein of heme exporter A; ccmB (b2200): heme exporter protein B (cytochrome C-type biogenesis protein); ccmC (b2199): heme exporter protein C; ccmD (b2198): heme exporter protein D (cytochrome C-type biogenesis protein); ccmE (b2197): cytochrome C-type biogenesis protein; ccmF (b2196): heme lyase, CcmF subunit; ccmG (b2195): periplasmic thioredoxin of cytochrome c-type biogenesis; ccmH (b2194): cytochrome C biogenesis protein.
- modA-modB-modC. Site: CGTTATATTGTCGCCTACATAACG at -43 (score 6.2). Genes: modA (b0763): Molybdenum ABC transporter, periplasmic molybdenum-binding protein ModA (TC 3.A.1.8.1); modB (b0764): Molybdenum transport system permease protein ModB (TC 3.A.1.8.1); modC (b0765): Molybdenum transport ATP-binding protein ModC (TC 3.A.1.8.1).
